# TSH receptor
Class: G protein-coupled receptor
Family: Glycoprotein hormone receptors
Genes: human TSHR; mouse Tshr; rat Tshr

Ligands:
- Endogenous: TSH [CGA|TSHB] (agonist; human)
- [125I]TSH (human) (agonist, full agonist; human)
- compound 8b [PMID: 22408719] (agonist; pEC50 7.7; human; PMID 22408719)

Rank order of potency: TSH (Human)
Rank order of potency: TSH (Mouse)
Rank order of potency: TSH (Rat)